Reaction: D-mannose + phosphate = alpha-D-mannose 6-phosphate + H2O
Mass and charge balanced.
Compounds:
- D-mannose (MNXM1364107; chebi:4208), C6H12O6, charge 0, SMILES OC[C@H]1OC(O)[C@@H](O)[C@@H](O)[C@@H]1O
- phosphate (MNXM9; chebi:43474), HO4P, charge -2, SMILES [H]OP(=O)([O-])[O-]
- alpha-D-mannose 6-phosphate (MNXM1364108; chebi:60332), C6H11O9P, charge -2, SMILES O=P([O-])([O-])OC[C@H]1O[C@H](O)[C@@H](O)[C@@H](O)[C@@H]1O
- H2O (WATER; mnx:WATER), H2O, charge 0, SMILES [H]O[H]

The same reaction in each source database:
- BiGG: D-Mannose + Phosphate = H2O H2O + D-Mannose 6-phosphate
- Rhea: D-mannose 6-phosphate + H2O = D-mannose + phosphate
- SABIO-RK: H2O + D-Mannose 6-phosphate = Phosphate + D-Mannose
- SABIO-RK: H2O + Mannose 6-phosphate = Phosphate + D-Mannose
- ModelSEED: H2O + D-mannose-6-phosphate = Phosphate + D-Mannose

Names: Mannose 6-phosphate phosphatase; mannose 6-phosphate phosphatase; MN6PP; sugar-phosphatase; N-acylneuraminate-9-phosphatase; glucose-6-phosphatase
EC numbers: 3.1.3.23 (sugar-phosphatase); 3.1.3.29 (N-acylneuraminate-9-phosphatase); 3.1.3.9 (glucose-6-phosphatase)
Source identifiers: BiGG MN6PP, Rhea 28554, SABIO-RK 7278, SABIO-RK 9955, ModelSEED rxn08948
MetaNetX MNXR145650
